Fatty acid synthesis in Plasmodium cynomolgi strain B
Subsystem of iAM_Pc455, a genome-scale metabolic model of Plasmodium cynomolgi strain B. It holds 1 reaction and 6 genes.
The model file names no subsystems; reactions are grouped by the subsystem or pathway that their identifiers have in BiGG, VMH, KEGG or MetaCyc, so a group may be only a fragment of its pathway.

reaction | equation | compartment | EC | gene rule | PMID
Butyrate Coenzyme A Ligase | ATP + CoA + Decanoate (n-C10:0) → AMP + Decanoyl-CoA (n-C10:0CoA) + Diphosphate | cytosol | - | PCYB_041520 or PCYB_127620 or PCYB_113800 or PCYB_146450 or PCYB_115050 or PCYB_101650 | -

Genes: PCYB_041520, PCYB_127620, PCYB_113800, PCYB_146450, PCYB_115050, PCYB_101650